CIT (citron rho-interacting serine/threonine kinase)
Homo sapiens, PhosphoSitePlus kinase-substrate dataset

Notation: residue and position, then seven residues on each side, with modifiable residues in lower case

Substrates (2):
- GLI2 (GLI family zinc finger 2): S149 IsAArGLsPADVAQE (in vitro)
- MYL9 (myosin light chain 9): T19 KKRPQRAtsNVFAMF (in vitro); S20 KRPQRAtsNVFAMFD (in vitro)
